Text mining of the figure suggests these Homo sapiens genes: ATG14, ATG7, TGFB1, PIK3C3

Caption: Antifibrotic effects of Nintedanib through the autophagy pathway. Nintedanib plays an antifibrotic role by inhibiting TGF-β signaling and downstream ECM secretion. Beclin-1-dependent and ATG7-independent autophagy is also involved in the process of Nintedanib antifibrotic action in the lung.ECM, extracellular matrix; TGF-β, transforming growth factor β1.
Paper: Autophagy and pulmonary disease. Shi-xia Liao, et al. Ther Adv Respir Dis. 2019 Jan-Dec;13:1753466619890538. PMC6887802, Figure 5
Pathway figure: Antifibrotic effects of Nintedanib through the autophagy pathway
